Relations of Homo sapiens elaidate in Recon X, through Pathway Commons
The pairs below are inferred automatically from reactions and complexes. Any citations are for those, not for the pair itself.

elaidate is produced from adenosine 5'-monophosphate [PMID 15292367]; trans-2-octadecenoyl-CoA [PMID 15292367].
elaidate is used to produce adenosine 5'-monophosphate [PMID 15292367]; trans-2-octadecenoyl-CoA [PMID 15292367].
elaidate reacts with coenzyme A(4-) [PMID 15292367].